prolactin
KEGG ortholog K05439
Symbol: PRL

Pathways
  Cytokine-cytokine receptor interaction (map04060)
  Neuroactive ligand-receptor interaction (map04080)
  Hormone signaling (map04081)
  PI3K-Akt signaling pathway (map04151)
  JAK-STAT signaling pathway (map04630)
  map04900 (map04900)
  Prolactin signaling pathway (map04917)

Functional classification
  KEGG Orthology (KO) > Brite Hierarchies > Protein families: signaling and cellular processes > Cytokines and neuropeptides
  Cytokines and neuropeptides > Neuropeptides > Unclassified

Genes in model organisms
  Homo sapiens (human): PRL
  Mus musculus (house mouse): Prl, Prl6a1, Prl5a1
  Rattus norvegicus (rat): Prl5a1, Prl6a1, Prl
  Danio rerio (zebrafish): prl2

References
  Trott JF et al. Triennial Lactation Symposium: Prolactin: The multifaceted potentiator of mammary growth and function. J Anim Sci 90:1674-86 (2012) doi:10.2527/jas.2011-4682
  Truong AT et al. Isolation and characterization of the human prolactin gene. EMBO J 3:429-37 (1984) PMID:6325171
